JKAMP: innate immunity interactions
Curated in InnateDB. Organism: Homo sapiens.

- RNF5 interacts with JKAMP (physical association). coimmunoprecipitation, epithelial cell, embryonic kidney cell line, PMID 19269966; affinity chromatography technology, PMID 19269966